Source: MetaCyc pathway diagram

Processes:
1. phe + 2-oxoglutarate <=> keto-phenylpyruvate + glu
   catalysed by: TyrB (needs or is activated by PLP) (inhibited by leu, tyr, 3-methyl-2-oxobutanoate); IlvE; AroJ (inhibited by glu); aromatic amino acid transaminase; aromatic amino acid aminotransferase I; tryptophan aminotransferase [cytoplasm]; phenylalanine transaminase; HisC (needs or is activated by PLP) (inhibited by tyr, phe, L-histidinol phosphate); AspC (needs or is activated by PLP) (inhibited by 2-methylaspartate, maleate)
2. keto-phenylpyruvate + H+ <=> CO2 + phenylacetaldehyde
   catalysed by: pyruvate decarboxylase 1; phenylpyruvate decarboxylase; pyruvate decarboxylase 3; pyruvate decarboxylase 2; 2-oxo acid decarboxylase
3. phenylacetaldehyde + H2O + NAD+ <=> 2 H+ + NADH + phenylacetate
   catalysed by: PeaE; StyD; benzaldehyde dehydrogenase; phenylacetaldehyde dehydrogenase; FeaB (inhibited by phenylacetaldehyde); ALDHI; fatty aldehyde dehydrogenase [peroxisomal membrane]
4. ATP + coenzyme A + phenylacetate => diphosphate + AMP + phenylacetyl-CoA
   catalysed by: PaaK (needs or is activated by Mg2+) (inhibited by Zn2+, Cu2+, fluoride, Ni2+); phenylacetate-CoA ligase (anaerobic); Phl
5. 2 a quinone + H2O + phenylacetyl-CoA => 2 a quinol + phenylglyoxylyl-CoA
   catalysed by: phenylacetyl-CoA dehydrogenase (phenylacetyl-CoA:acceptor oxidoreductase subunit β, phenylacetyl-CoA:acceptor oxidoreductase subunit α, phenylacetyl-CoA:acceptor oxidoreductase subunit γ) (needs or is activated by Mo2+ [membrane], a [4Fe-4S] iron-sulfur cluster [membrane]) (inhibited by hydrogen cyanide [membrane])
6. phenylglyoxylyl-CoA + H2O => coenzyme A + H+ + phenylglyoxylate
7. phenylglyoxylate + H+ + coenzyme A + A <=> A(H2) + CO2 + benzoyl-CoA
   catalysed by: phenylglyoxylate:acceptor oxidoreductase
8. toluene + fumarate => (R)-2-benzylsuccinate
   catalysed by: BSS (BssA, BssC, BssB) (inhibited by benzaldehyde, benzyl alcohol); BSS (BssB, BssC, BssA)
9. succinyl-CoA + (R)-2-benzylsuccinate <=> succinate + (R)-benzylsuccinyl-CoA
   catalysed by: succinyl-CoA:benzylsuccinate CoA-transferase (BbsE, BbsF)
10. an oxidized electron-transfer flavoprotein + H+ + (R)-benzylsuccinyl-CoA => (E)-2-benzylidenesuccinyl-CoA + a reduced electron-transfer flavoprotein
   catalysed by: BbsG (needs or is activated by FAD) (inhibited by (S)-benzylsuccinyl-CoA)
11. H2O + (E)-2-benzylidenesuccinyl-CoA => 2-carboxymethyl-3-hydroxyphenylpropanoyl-CoA
   catalysed by: BbsH
12. 2-carboxymethyl-3-hydroxyphenylpropanoyl-CoA + NAD+ => benzoylsuccinyl-CoA + H+ + NADH
   catalysed by: 2-carboxymethyl-3-hydroxyphenylpropanoyl-CoA dehydrogenase (BbsD, BbsC)
13. coenzyme A + benzoylsuccinyl-CoA => succinyl-CoA + benzoyl-CoA
   catalysed by: BbsB
14. H2O + phenyl phosphate + CO2 <=> phosphate + H+ + 4-hydroxybenzoate
   catalysed by: phenyl phosphate carboxylase
15. ATP + 4-hydroxybenzoate + coenzyme A => diphosphate + AMP + 4-hydroxybenzoyl-CoA
   catalysed by: HbaA; 4-hydroxybenzoate-CoA ligase (inhibited by 2,4-dihydroxybenzoate)
16. 2 H+ + a reduced 2[4Fe-4s] ferredoxin + 4-hydroxybenzoyl-CoA => an oxidized 2[4Fe-4s] ferredoxin + H2O + benzoyl-CoA
   catalysed by: 4-hydroxybenzoyl-CoA reductase (HcrC, HcrB, HcrA); 4-hydroxybenzoyl-CoA reductase (HbaB, HbaD, HbaC)
17. coenzyme A + ATP + benzoate => benzoyl-CoA + diphosphate + AMP
   catalysed by: benzoate-CoA ligase (anaerobic); benzoate-CoA ligase; BadA (needs or is activated by Mg2+) (inhibited by benzoyl-CoA); benzoate-CoA ligase (aerobic); 3-hydroxybenzoate-CoA ligase / benzoate-CoA ligase; HbaA
18. benzoyl-CoA + 2 ATP + 2 H2O + 2 a reduced ferredoxin [iron-sulfur] cluster <=> 2 ADP + 2 phosphate + cyclohex-1,5-diene-1-carbonyl-CoA + 2 an oxidized ferredoxin [iron-sulfur] cluster
   catalysed by: benzoyl-CoA reductase (BcrC, BcrD, BcrA, BcrB); benzoyl-CoA reductase (BadF, BadD, BadG, BadE); cyclohex-1-ene-1-carbonyl-CoA dehydrogenase
19. H2O + cyclohex-1,5-diene-1-carbonyl-CoA <=> 6-hydroxycyclohex-1-ene-1-carbonyl-CoA
   catalysed by: BamR; Dch
20. 6-hydroxycyclohex-1-ene-1-carbonyl-CoA + NAD+ <=> H+ + 6-oxocyclohex-1-ene-1-carbonyl-CoA + NADH
   catalysed by: Had
21. H2O + 6-oxocyclohex-1-ene-1-carbonyl-CoA => 2-hydroxy-6-oxocyclohexane-1-carbonyl-CoA
22. 2-hydroxy-6-oxocyclohexane-1-carbonyl-CoA + H2O => 3-hydroxypimeloyl-CoA + H+
23. 3-hydroxypimeloyl-CoA + NAD+ => 3-oxopimeloyl-CoA + H+ + NADH
24. 3-oxopimeloyl-CoA + coenzyme A => glutaryl-CoA + acetyl-CoA
25. ammonium + benzoyl-CoA <=> anthraniloyl-CoA
   catalysed by: 2-aminobenzoyl-CoA reductase
26. anthranilate + ATP + coenzyme A <=> AMP + anthraniloyl-CoA + diphosphate
   catalysed by: anaerobic aminobenzoate-CoA ligase; PqsA; RauF; aerobic 2-aminobenzoate-CoA ligase type 2; anthranilate-CoA ligase; benzoate-CoA ligase (anaerobic); aerobic 2-aminobenzoate-CoA ligase type I; benzoate-CoA ligase
27. phenyl phosphate + H2O => phenol + phosphate

Pathway name: anaerobic aromatic compound degradation (Thauera aromatica)

Identifier: BENZCOA-PWY
